# microsomal triglyceride transfer protein large subunit
KEGG ortholog K14463
Symbol: MTTP, MTP

## Pathways
Fat digestion and absorption (map04975)

## Diseases
Abetalipoproteinemia (H00160)

## Genes in model organisms
Homo sapiens (human): MTTP
Mus musculus (house mouse): Mttp
Drosophila melanogaster (fruit fly): Mtp
Caenorhabditis elegans (nematode): dsc-4
Rattus norvegicus (rat): Mttp
Danio rerio (zebrafish): mttp

## Cross-references
GO: 0005319

## References
Sharp D et al. Cloning and gene defects in microsomal triglyceride transfer protein associated with abetalipoproteinaemia. Nature 365:65-9 (1993) PMID:8361539
Hussain MM et al. Microsomal triglyceride transfer protein and its role in apoB-lipoprotein assembly. J Lipid Res 44:22-32 (2003) doi:10.1194/jlr.R200014-JLR200
